3,3'-dichlorobisphenol A
Mus musculus, Comparative Toxicogenomics Database, MeSH C534679

3,3'-dichlorobisphenol A binds to protein modified form:
- Ppara (PMID 29128640)
